Glucose Metabolic Reprogramming in Colorectal Cancer: From Mechanisms to Targeted Therapy Approaches
Glucose Metabolic Reprogramming in Colorectal Cancer: From Mechanisms to Targeted Therapy Approaches. Runkai Zhou, et al. Cancer Med. 2025 Sep;14(17). PMC12397687, F2

Illustration of the pentose phosphate pathway, gluconeogenesis, glycogenesis, and glycogenolysis in CRC, along with the genes and mechanisms associated with metabolic reprogramming displayed above

Possible Homo sapiens genes, matched automatically to the figure's text: GPI, PBX3, LINC01615, HNRNPA1, G6PD, PGD, TPI1, GAPDH, PCK2, PC, PCK1, UBAP2L
Possible Mus musculus genes, matched automatically to the figure's text: gs, Gs, Hk, Pbx3, Hnrnpa1, Pgd, Tpi1, Gapdh, Pck2, pc, Pck1, pk, Ubap2l
